Pathway figure: Metabolic model of d-galacturonate catabolism in anaerobic chemostat enrichment cultures
Paper: Galacturonate Metabolism in Anaerobic Chemostat Enrichment Cultures: Combined Fermentation and Acetogenesis by the Dominant sp. nov. “Candidatus Galacturonibacter soehngenii”. Laura C. Valk, et al. Appl Environ Microbiol. 2018 Sep 15;84(18):e01370-18. PMC6121984, F3

Caption: Metabolic model of d-galacturonate catabolism in anaerobic chemostat enrichment cultures. Metabolic fluxes were calculated by mass balancing based on a simplified Wood-Ljungdahl pathway converting four H2 and two CO2 into one acetate () and d-galacturonate metabolism via an adapted Entner-Doudoroff pathway for galacturonate catabolism yielding two molecules of pyruvate (). Redox equivalents have been represented as [H] and could both be derived from H2 as well as NADH. Biomass (x)-specific production rates, given in millimoles gramx−1 hour−1, represent averages ± standard deviations of five sequential measurements during steady state from both biological duplicate bioreactors.
